UMP biosynthesis via salvage pathway in Desulfitobacterium hafniense (strain Y51)

Class: Pyrimidine metabolism

Sub-pathway: UMP from uracil
Step 1 of 1: Uracil phosphoribosyltransferase, gene upp (DSY4926), UniProt Q24MM7, EC 2.4.2.9
  UMP + diphosphate = 5-phospho-alpha-D-ribose 1-diphosphate + uracil [RHEA:13017]
  Cofactors: Mg(2+)
  Regulation: Allosterically activated by GTP.
  Evidence for the pathway: by sequence model
